Organism: Mus musculus
Source: CORUM 5.0

Subunits:
Lingo1
Rtn4r
Tnfrsf19

Complex: Lingo1-Rtn4r-Tnfrsf19 complex